A compound

## Properties
- Formula: C13H19O10P
- Exact mass: 366.0716
- Mol weight: 366.26

## Reactions
- Protein N(pi)-phospho-L-histidine + Salicin <=> Protein histidine + this compound (R04394, EC 2.7.1.-)
- this compound + H2O <=> Salicyl alcohol + beta-D-Glucose 6-phosphate (R05134, EC 3.2.1.86)

## Pathways
- Glycolysis / Gluconeogenesis (map00010)
- Phosphotransferase system (PTS) (map02060)

## Classification
- Glycosides > O-glycosides > Phenolic glycosides

This compound is Salicin 6-phosphate.
KEGG compound C06188
Also called: Salicin-6P

## Cross-references
- PubChem: 8439
- ChEBI: 9003
- PDB-CCD: P53[PDBj]
- J-GLOBAL: J2.761.856A
